EC 3.1.1.86: rhamnogalacturonan acetylesterase

Reaction catalysed:
- Hydrolytic cleavage of 2-O-acetyl- or 3-O-acetyl groups of alpha-D-galacturonic acid in rhamnogalacturonan I
Other names: RGAE
Comments:
- The degradation of rhamnogalacturonan by rhamnogalacturonases depends on the removal of the acetyl esters from the substrate.
Class: Hydrolases (EC 3.-.-.-) > Acting on ester bonds (EC 3.1.-.-) > Carboxylic ester hydrolases (EC 3.1.1.-)

Swiss-Prot proteins (2 in 2 organisms):
- Aspergillus aculeatus: rha1 (Q00017)
- Aspergillus nidulans (strain FGSC A4 / ATCC 38163 / CBS 112.46 / NRRL 194 / M139) (Emericella nidulans): AN2528 (Q5BAA2)
